Regulated entity: MED12
Type: protein
Organism: Homo sapiens
Identifier: Q93074
Protein name: Mediator of RNA polymerase II transcription subunit 12

Curated causal relations that act on it:
- GLI3 (Transcription activator GLI3) down-regulates MED12 by binding.
  Evidence (PMID 17000779; Homo sapiens): We propose that activated gli3 physically targets med12 in mediator to reverse mediator-dependent suppression of shh target gene (i.e., Gli1 or cyclin d1) transcription.